VPS33A (vacuolar protein sorting 33 homolog A (S. cerevisiae))
Signalling relations curated in SPIKE. Organism: Homo sapiens.

- Interacts with: UVRAG (IP) [PMID 20562859]